CellML model, repository biosimulations/biosimulations-physiome: Guyton Model: thirst_drinking_and_salt_appetite

Publication: PMID 4334846

This CellML model has been validated. Due to the differences between procedural code (in this case C-code) and declarative languages (CellML), some aspects of the original model were not able to be encapsulated by the CellML model (such as the damping of variables). This may affect the transient behaviour of the model, however the steady-state behaviour would remain the same. The equations in this file and the steady-state output from the model conform to the results from the MODSIM program.
Arthur Guyton (1919-2003) was an American physiologist who became famous for his 1950s experiments in which he studied the physiology of cardiac output and its relationship with the peripheral circulation. The results of these experiments challenged the conventional wisdom that it was the heart itself that controlled cardiac output. Instead Guyton demonstrated that it was the need of the body tissues for oxygen which was the real regulator of cardiac output. The "Guyton Curves" describe the relationship between right atrial pressures and cardiac output, and they form a foundation for understanding the physiology of circulation.
The Guyton model of fluid, electrolyte, and circulatory regulation is an extensive mathematical model of human circulatory physiology, capable of simulating a variety of experimental conditions, and contains a number of linked subsystems relating to circulation and its neuroendocrine control.
This is a CellML translation of the Guyton model of the regulation of the circulatory system. The complete model consists of separate modules each of which characterise a separate physiological subsystems. The Circulation Dynamics is the primary system, to which other modules/blocks are connected. The other modules characterise the dynamics of the kidney, electrolytes and cell water, thirst and drinking, hormone regulation, autonomic regulation, cardiovascular system etc, and these feedback on the central circulation model. The CellML code in these modules is based on the C code from the programme C-MODSIM created by Dr Jean-Pierre Montani.
This particular CellML model describes the mechanisms underlying salt appetite and thirst. The salt appetite is considered in this model to be related to the adequacy of body metabolism, as measured by the PO2 level in the non-muscle tissue cells (POT). Also when the concentration of angiotensin increases (ANM), this too increases salt intake. For instance in circulatory shock, when the adequacy of metabolism falls, the person develops a salt appetite. Due to a lack of information, no control function of salt concentration per se has been assumed, merely that when the body salt falls, circulatory effectiveness falls, angiotensin increases, and a salt appetite develops. Regarding thirst, three separate factors are assumed to drive the thirst mechanism: first, the concentration of antidiuretic hormone, which in turn is driven by changes in electrolyte composition (as detailed in another model); second, the effect of angiotensin on thirst, and; thirdly, the effect of the salt appetite stimulation on thirst.
There are several publications referring to the Guyton model. One of these papers is cited below:
Circulation: Overall Regulation, A.C. Guyton, T.G. Coleman, and H.J. Granger, 1972, Annual Review of Physiology , 34, 13-44. PubMed ID: 4334846

Component thirst_drinking_and_salt_appetite
  values: ADHC = 1, ANM = 0.987545, POT = 35.1148 mmHg
Component effect_of_salt_appetite_stimulation_on_thirst
  ANMSML = (ANM - 1) * ANMSLT + 1
  STH1 = (Z10 - POT)^2 * Z11 * ANMSML
  STH = {0.8 if STH1 < 0.8; 8 if STH1 > 8; otherwise STH1}
Component effect_of_antidiuretic_hormone_on_thirst
  AHCM = (ADHC - 1) * AHTHM + 1
Component effect_of_angiotensin_on_thirst
  ANMTH = (ANM - 1) * ANMTM * 0.001
Component rate_of_fluid_intake
  values: TVD = 0.000980838 L per minute
  AHTH1 = AHCM * STH * 0.001
  AHTH = {0 if AHTH1 < 0; otherwise AHTH1}
  TVZ1 = (ANMTH + AHTH) * 1
  TVZ = {0 if TVZ1 < 0; otherwise TVZ1}
  d(TVD)/dtime = (TVZ + DR - TVD) / TVDDL
Component parameter_values
  values: Z10 = 45 mmHg, Z11 = 0.01 per mmHg2, ANMSLT = 2, AHTHM = 2, ANMTM = 1.5, DR = 0 L per minute, TVDDL = 30 minute